Relations of Homo sapiens phytanate in Recon X, through Pathway Commons
These relations were computed from reaction records, so a cited paper may support only one of the underlying steps.

phytanate is produced from adenosine 5'-monophosphate; phytanoyl-CoA(4-) [PMID 10944470].
phytanate is used to produce adenosine 5'-monophosphate [PMID 11591435]; phytanoyl-CoA(4-) [PMID 11591435].
phytanate reacts with coenzyme A(4-) [PMID 11591435].